UDP-N-acetylglucosamine (cpd00037) in ModelSEED biochemistry (part 1 of 2)

formula C17H25N3O17P2, charge -2, mass 605.0; SMILES CC(=O)N[C@H]1[C@@H](OP(=O)([O-])OP(=O)([O-])OC[C@H]2O[C@@H](n3ccc(=O)[nH]c3=O)[C@H](O)[C@@H]2O)O[C@H](CO)[C@@H](O)[C@@H]1O; InChIKey LFTYTUAZOPRMMI-CFRASDGPSA-L

Synonyms: N-[2-[[[5-[(2,4-dioxo-1H-pyrimidin-1-yl)]-3,4-dihydroxy-tetrahydrofuran-2-yl]methoxy-hydroxy-phosphinoyl]oxy-hydroxy-phosphinoyl]oxy-4,5-dihydroxy-6-(hydroxymethyl)tetrahydropyran-3-yl]acetamide; UDP-2-acetamido-2-deoxy-D-glucose; UDP-2-acetamido-2-deoxy-alpha-D-glucose; UDP-N-acetyl-D-glucosamine; UDP-N-acetyl-glucosamine; UDP-GlcNAc; UDP-N-acetyl-alpha-D-glucosamine; UDP-N-acetyl-alpha-D-glucosamine dianion

KEGG C00043, G10610; MetaCyc UDP-N-ACETYL-D-GLUCOSAMINE; ChEBI 57705; BiGG uacgam

Formed in:
- UTP + H+ + N-Acetyl-D-glucosamine1-phosphate <=> PPi + UDP-N-acetylglucosamine (rxn00293, EC 2.7.7.23)
- UDP => UDP-N-acetylglucosamine (rxn06153, EC 2.4.1.16)
- UDP [inside] + Hyaluronate [inside] => UDP-N-acetylglucosamine [inside] + UDPglucuronate [outside] (rxn06899, EC 2.4.1.212)
- UDP-N-acetylglucosamine [inside] <=> UDP-N-acetylglucosamine [outside] (rxn09342)
- UTP + H+ + N-Acetyl-alpha-D-glucosamine 1-phosphate <=> PPi + UDP-N-acetylglucosamine (rxn28025, EC 2.7.7.23)
- UTP + N-acetyl-glucosamine-1-phosphate <=> PPi + UDP-N-acetylglucosamine (rxn32390, EC 2.7.7.23)
Consumed in:
- H2O + UDP-N-acetylglucosamine => UDP + H+ + N-Acetyl-D-mannosamine (rxn00292, EC 3.2.1.183, 5.1.3.14)
- UDP-N-acetylglucosamine <=> UDP-N-acetyl-D-galactosamine (rxn00295, EC 5.1.3.2, 5.1.3.7)
- UDP-N-acetylglucosamine <=> Glycoprotein (rxn00296)
- UDP-N-acetylglucosamine <=> UDP-N-acetyl-D-mannosamine (rxn00297, EC 5.1.3.14)
- H2O + 2 NAD + UDP-N-acetylglucosamine <=> 2 NADH + 3 H+ + UDP-N-acetyl-D-glucosaminouronate (rxn00298, EC 1.1.1.136)
- UDP-N-acetylglucosamine + UDP-galactose <=> H+ + UMP + UDP-N-acetyl-6-(D-galactose-1-phospho)-D-glucosamine (rxn00357, EC 2.7.8.18)
- UDP-N-acetylglucosamine + Phosphoenolpyruvate <=> Phosphate + UDP-N-acetylglucosamine enolpyruvate (rxn00461, EC 2.5.1.7)
- UDP-N-acetylglucosamine + Estradiol-17alpha 3-D-glucuronoside <=> UDP + H+ + 17alpha-(N-Acetyl-D-glucosaminyl)-estradiol 3-D-glucuronoside (rxn03076, EC 2.4.1.39)
- UDP-N-acetylglucosamine + LacCer <=> UDP + H+ + Ceramidetrihexoside (rxn03099, EC 2.4.1.206)
- UDP-N-acetylglucosamine + 1,3-alpha-D-Mannosyl-1,2-alpha-D-mannosyl-1,2-alpha-D-mannosyl-D- mannose <=> UDP + H+ + 1,3-alpha-D-Mannosyl-(1,2-N-acetyl-alpha-D-glucosaminyl)-1,2-alpha- D-mannosyl-1,2-alpha-D-mannosyl-D-mannose (rxn03166, EC 2.4.1.138)
- UDP-N-acetylglucosamine + beta-D-Galactosyl-1,3-(N-acetyl-D-glucosaminyl-1,6)-N-acetyl-D- galactosaminyl-R <=> UDP + H+ + N-Acetyl-beta-D-glucosaminyl-1,3-beta-D-galactosyl-1,3-(N-acetyl- beta-D-glucosaminyl-1,6)-N-acetyl-D-galactosaminyl-R (rxn03171, EC 2.4.1.146)
- UDP-N-acetylglucosamine + 2,6-Bis(N-acetyl-beta-D-glucosaminyl)-alpha-D-mannosyl-R <=> UDP + H+ + 2,4,6-Tris(N-acetyl-beta-D-glucosaminyl)-alpha-D-mannosyl-R (rxn03177, EC 2.4.1.201)
- UDP-N-acetylglucosamine + alpha-D-Mannosyl-1,6-(N-acetyl-beta-D-glucosaminyl-1,2-alpha-D- mannosyl-1,3)-beta-D-mannosyl-R <=> UDP + H+ + N-Acetyl-beta-D-glucosaminyl-1,2-alpha-D-mannosyl-1,6-(N-acetyl- beta-D-glucosaminyl-1,2-alpha-D-mannosyl-1,3)-beta-D-mannosyl-R (rxn03178, EC 2.4.1.143)
- UDP-N-acetylglucosamine + D-Galactosyl-1,4-N-acetyl-beta-D-glucosaminyl-1,3-beta-D-galactosyl- 1,4-beta-D-glucosylceramide <=> UDP + H+ + N-Acetyl-D-glucosaminyl-1,6-beta-D-galactosyl-1,4-N-acetyl-beta-D- glucosaminyl-1,3-beta-D-galactosyl-1,4-beta-D-glucosylceramide (rxn03179, EC 2.4.1.163, 2.4.1.164)
- UDP-N-acetylglucosamine + D-Galactosyl-1,4-N-acetyl-beta-D-glucosaminyl-1,3-beta-D-galactosyl- 1,4-beta-D-glucosylceramide <=> UDP + H+ + N-Acetyl-D-glucosaminyl-1,3-beta-D-galactosyl-1,4-N-acetyl-beta-D- glucosaminyl-1,3-beta-D-galactosyl-1,4-beta-D-glucosylceramide (rxn03183, EC 2.4.1.149, 2.4.1.163)
- UDP-N-acetylglucosamine + 3-(2-[N-Acetyl-beta-D-glucosaminyl]-alpha-D-mannosyl)-beta-D- mannosyl-R <=> UDP + H+ + 3-(2,4-Bis[N-acetyl-beta-D-glucosaminyl]-alpha-D-mannosyl)-beta-D- mannosyl-R (rxn03186, EC 2.4.1.145)
- UDP-N-acetylglucosamine + 6-(2-[N-Acetyl-beta-D-glucosaminyl]-alpha-D-mannosyl)-beta-D- mannosyl-R <=> UDP + H+ + 6-(2,6-Bis[N-acetyl-beta-D-glucosaminyl]-alpha-D-mannosyl)-beta-D- mannosyl-R (rxn03187, EC 2.4.1.155)
- UDP-N-acetylglucosamine + N-acetylmuramoyl-L-alanyl-D-glutamyl-L-lysyl-D-alanyl-D-alanine-diphosphoundecaprenol <=> UDP + H+ + Undecaprenyl-diphospho-N-acetylmuramoyl-(N-acetylglucosamine)-L-alanyl-D-glutamyl-L-lysyl-D-alanyl-D-alanine (rxn03405)
- UDP-N-acetylglucosamine + Undecaprenyl-diphospho-N-acetylmuramoyl-L-alanyl-D-glutamyl-meso-2-6-diaminopimeloyl-D-alanyl-D-alanine <=> UDP + H+ + Undecaprenyl-diphospho-N-acetylmuramoyl--N-acetylglucosamine-L-ala-D-glu-meso-2-6-diaminopimeloyl-D-ala-D-ala (rxn03408, EC 2.4.1.227)
- UDP-N-acetylglucosamine + MurAc(oyl-L-Ala-D-gamma-Glu-L-Lys-D-Ala-D-Ala)-diphospho- undecaprenol <=> UDP + H+ + Undecaprenyl-diphospho-N-acetylmuramoyl-(N-acetylglucosamine)-L-alanyl-gamma-D-glutamyl-L-lysyl-D-alanyl-D-alanine (rxn03933, EC 2.4.1.227)
- 2400 UDP-N-acetylglucosamine + 2400 CDPglycerol + d12dg_BS <=> 2400 UDP + 2400 CMP + 4800 H+ + lipo2-24_BS (rxn05259)
- UDP-N-acetylglucosamine + 45 CDPglycerol + UDP-N-acetyl-D-mannosamine <=> UDP + 45 CMP + 46 H+ + UMP + gtca1-45_BS (rxn05260)
- H2O + 45 UDP-glucose + UDP-N-acetylglucosamine + 45 CDPglycerol + UDP-N-acetyl-D-mannosamine <=> 46 UDP + 45 CMP + 92 H+ + UMP + gtca3-45_BS (rxn05261)
- 45 H2O + 45 ATP + UDP-N-acetylglucosamine + 45 D-Alanine + 45 CDPglycerol + UDP-N-acetyl-D-mannosamine <=> 45 PPi + UDP + 45 AMP + 45 CMP + 91 H+ + UMP + gtca2-45_BS (rxn05262)
- UDP-N-acetylglucosamine + Protein <=> UDP + 4-N-(N-Acetyl-D-glucosaminyl)-protein (rxn05837, EC 2.4.1.94)
- UDP-N-acetylglucosamine <=> Glycolipid (rxn05838)
- UDP-N-acetylglucosamine <=> Mucopolysaccharide (rxn05839)
- UDP-N-acetylglucosamine + Dolichyl phosphate <=> UMP + N-Acetyl-D-glucosaminyldiphosphodolichol (rxn05916, EC 2.7.8.15)
- UDP-N-acetylglucosamine + Dolichyl phosphate <=> UDP + Dolichyl N-acetyl-alpha-D-glucosaminyl phosphate (rxn05917, EC 2.4.1.153)
- UDP-N-acetylglucosamine + LPS <=> UDP + N-Acetyl-D-glucosaminyllipopolysaccharide (rxn06067, EC 2.4.1.56)
- UDP-N-acetylglucosamine + 1-Phosphatidyl-myo-inositol <=> UDP + H+ + N-Acetyl-D-glucosaminylphosphatidylinositol (rxn06209, EC 2.4.1.198)
- UDP-N-acetylglucosamine + (Ribitol phosphate)n <=> UDP + H+ + N-Acetyl-D-glucosaminyl-poly(ribitol phosphate) (rxn06226, EC 2.4.1.70)
- UDP-N-acetylglucosamine + beta-D-Galactosyl-1,4-N-acetyl-D-glucosaminyl-R <=> UDP + H+ + N-Acetyl-beta-D-glucosaminyl-1,3-beta-D-galactosyl-1,4-N-acetyl-D- glucosaminyl-R (rxn06242, EC 2.4.1.149)
- UDP-N-acetylglucosamine + beta-D-Galactosyl-1,4-N-acetyl-D-glucosaminyl-R <=> UDP + H+ + N-Acetyl-beta-D-glucosaminyl-1,6-beta-D-galactosyl-1,4-N-acetyl-D- glucosaminyl-R (rxn06243, EC 2.4.1.150)
- UDP-N-acetylglucosamine + N-Acetyl-D-galactosaminyl-R <=> UDP + H+ + N-Acetyl-beta-D-glucosaminyl-1,3-N-acetyl-D-galactosaminyl-R (rxn06396, EC 2.4.1.147)
- UDP-N-acetylglucosamine + N-Acetyl-beta-D-glucosaminyl-1,3-N-acetyl-D-galactosaminyl-R <=> UDP + H+ + N-Acetyl-beta-D-glucosaminyl-1,6-(N-acetyl-beta-D-glucosaminyl-1,3)- N-acetyl-D-galactosaminyl-R (rxn06397, EC 2.4.1.148)
- UDP-N-acetylglucosamine + Lysosomal-enzyme D-mannose <=> H+ + UMP + Lysosomal-enzyme N-acetyl-D-glucosaminyl-phospho-D-mannose (rxn06640, EC 2.7.8.17)
- UDP-N-acetylglucosamine + N-Acetyl-D-glucosaminyldiphosphodolichol <=> UDP + H+ + Chitobiosyldiphosphodolichol (rxn06709, EC 2.4.1.141)
- UDP-N-acetylglucosamine + H+ + HMA <=> UDP-3-O-(beta-hydroxymyristoyl)-N-acetylglucosamine + ACP (rxn06729, EC 2.3.1.129)
- UDP-N-acetylglucosamine + beta-D-Galactosyl-1,3-N-acetyl-D-galactosaminyl-R <=> UDP + H+ + beta-D-Galactosyl-1,3-(N-acetyl-beta-D-glucosaminyl-1,6)-N-acetyl-D- galactosaminyl-R (rxn06731, EC 2.4.1.102)
- UDP-N-acetylglucosamine + Dolichyl phosphate <=> UMP (rxn07002, EC 2.7.8.15)
- UDP-N-acetylglucosamine + 6-(alpha-D-Mannosyl)-beta-D-mannosyl-R <=> UDP + H+ + 6-(2-[N-Acetyl-beta-D-glucosaminyl]-alpha-D-mannosyl)-beta-D- mannosyl-R (rxn07222, EC 2.4.1.143)
- UDP-N-acetylglucosamine + beta-D-Mannosyl-R <=> UDP + H+ + 4-(N-Acetyl-beta-D-glucosaminyl)-beta-D-mannosyl-R (rxn07223, EC 2.4.1.144)
- UDP-N-acetylglucosamine + beta-D-Glucuronosyl-(1->4)-N-acetyl-alpha-D-glucosaminylproteoglycan <=> UDP + H+ + N-Acetyl-alpha-D-glucosaminyl-(1->4)-beta-D-glucuronosyl-(1->4)-N- acetyl-alpha-D-glucosaminylproteoglycan (rxn07239, EC 2.4.1.224)
- UDP-N-acetylglucosamine + beta-D-Glucuronyl-1,3-D-galactosylproteoglycan <=> UDP + H+ + alpha-N-Acetyl-D-glucosaminyl-(1->4)-beta-D-glucuronosyl-(1->3)- beta-D-galactosyl-(1->3)-beta-D-galactosyl-(1->4)-beta-D- xylosylproteoglycan (rxn07268, EC 2.4.1.223)
- UDP-N-acetylglucosamine + Undecaprenylphosphate <=> UMP + Undecaprenyl diphospho N-acetyl-glucosamine (rxn08040, EC 2.7.8.33)
- H2O + UDP-N-acetylglucosamine => 2 H+ + UMP + N-Acetyl-D-glucosamine1-phosphate (rxn09341, EC 3.6.1.45)
- 24 UDP-N-acetylglucosamine + Palmitoyllipoteichoic acid (n=24), linked, unsubstituted <=> 24 UDP + 24 H+ + Palmitoyllipoteichoic acid (n=24), linked, N-acetyl-D-glucosamine (rxn10307, EC 2.7.8.-)
- 24 UDP-N-acetylglucosamine + Myristoyllipoteichoic acid (n=24), linked, unsubstituted <=> 24 UDP + 24 H+ + Myristoyllipoteichoic acid (n=24), linked, N-acetyl-D-glucosamine (rxn10308, EC 2.7.8.-)
- 24 UDP-N-acetylglucosamine + Stearoyllipoteichoic acid (n=24), linked, unsubstituted <=> 24 UDP + 24 H+ + Stearoyllipoteichoic acid (n=24), linked, N-acetyl-D-glucosamine (rxn10309, EC 2.7.8.-)
- 24 UDP-N-acetylglucosamine + Isoheptadecanoyllipoteichoic acid (n=24), linked, unsubstituted <=> 24 UDP + 24 H+ + Isoheptadecanoyllipoteichoic acid (n=24), linked, N-acetyl-D-glucosamine (rxn10310, EC 2.7.8.-)
- 24 UDP-N-acetylglucosamine + Anteisoheptadecanoyllipoteichoic acid (n=24), linked, unsubstituted <=> 24 UDP + 24 H+ + Anteisoheptadecanoyllipoteichoic acid (n=24), linked, N-acetyl-D-glucosamine (rxn10311, EC 2.7.8.-)
- 24 UDP-N-acetylglucosamine + Isotetradecanoyllipoteichoic acid (n=24), linked, unsubstituted <=> 24 UDP + 24 H+ + Isotetradecanoyllipoteichoic acid (n=24), linked, N-acetyl-D-glucosamine (rxn10312, EC 2.7.8.-)
- 24 UDP-N-acetylglucosamine + Isopentadecanoyllipoteichoic acid (n=24), linked, unsubstituted <=> 24 UDP + 24 H+ + Isopentadecanoyllipoteichoic acid (n=24), linked, N-acetyl-D-glucosamine (rxn10313, EC 2.7.8.-)
- 24 UDP-N-acetylglucosamine + Anteisopentadecanoyllipoteichoic acid (n=24), linked, unsubstituted <=> 24 UDP + 24 H+ + Anteisopentadecanoyllipoteichoic acid (n=24), linked, N-acetyl-D-glucosamine (rxn10314, EC 2.7.8.-)
- 24 UDP-N-acetylglucosamine + Isohexadecanoyllipoteichoic acid (n=24), linked, unsubstituted <=> 24 UDP + 24 H+ + Isohexadecanoyllipoteichoic acid (n=24), linked, N-acetyl-D-glucosamine (rxn10315, EC 2.7.8.-)
- UDP-N-acetylglucosamine + 2,3-O-phytanyl-sn-glycero-1-phospho-myo-inositol <=> UDP + H+ + N-Acetyl-D-glucosaminyl archaetidylinositol (rxn10430)
- UDP-N-acetylglucosamine + Undecaprenyl-diphospho-N-glycolylmuramoyl-L-alanyl-D-glutamyl-meso-2,6-diaminopimeloyl-D-alanyl-D-alanine <=> UDP + H+ + Undecaprenyl-diphospho-N-glycolylmuramoyl-(N-acetylglucosamine)-L-ala-D-glu-meso-2,6-diaminopimeloyl-D-ala-D-ala (rxn10776)
- 2 H2O + UDP-N-acetylglucosamine => Phosphate + 2 H+ + UMP + N-Acetyl-D-glucosamine (rxn10887)
- UDP-glucose + 2 UDP-N-acetylglucosamine + 2 UDP-galactose + 3 GDP-L-fucose + ADP-D-glycero-D-manno-heptose + core-lps-hp <=> ADP + 5 UDP + 3 GDP + LipopolysacharideHpspecific (rxn10920)
- UDP-N-acetylglucosamine + R-3-hydroxypalmitoyl-acyl-carrierprotein- <=> ACP + UDP-3-O--3-hydroxypalmetoyl-N-acetylglucosamine (rxn10988)
- UDP-N-acetylglucosamine + N-acetylmuramoyl-L-alanyl-D-glutamyl-L-lysyl-D-alanyl-D-alanine-diphosphoundecaprenol <=> UDP + N-acetylmuramoyl-(N-acetyl-D-glucosamine)-L-alanyl-D-glutamyl-L-lysyl-D-alanyl-D-alanine-diphosphoundecaprenol (rxn11255)
- UDP-N-acetylglucosamine + beta-D-Galactosyl-1,3-(N-acetyl-beta-D-glucosaminyl-1,6)-N-acetyl-D- galactosaminyl-R <=> UDP + H+ + N-Acetyl-beta-D-glucosaminyl-1,3-beta-D-galactosyl-1,3-(N-acetyl- beta-D-glucosaminyl-1,6)-N-acetyl-D-galactosaminyl-R (rxn11613, EC 2.4.1.146)
- UDP-N-acetylglucosamine + 3-hydroxyacyl-acp <=> UDP-3-O-(beta-hydroxymyristoyl)-N-acetylglucosamine + ACP (rxn12334)
- UDP-N-acetylglucosamine + (R)-3-Hydroxydecanoyl-[acyl-carrier protein] <=> ACP + UDP-3-O-(3OH-C10:0)-N-acetylglucosamine (rxn13882)
- UDP-N-acetylglucosamine + Protein asparagine <=> UDP + H+ + 4-N-(N-Acetyl-D-glucosaminyl)-protein (rxn14380, EC 2.4.1.94)
- H2O + UDP-N-acetylglucosamine + UDPglucuronate => 2 UDP + 2 H+ + Hyaluronate (rxn15538, EC 2.4.1.212)
- UDP-N-acetylglucosamine <=> UDP + Chitin (rxn15558, EC 2.4.1.16)
- UDP-N-acetylglucosamine + 2-Deoxystreptamine <=> UDP + H+ + 2'-N-Acetylparomamine (rxn15848, EC 2.4.1.-, 2.4.1.283)
- UDP-N-acetylglucosamine + Vistamycin <=> UDP + H+ + 2'''-N-Acetyl-6'''-deamino-6'''-hydroxyneomycin C (rxn15854, EC 2.4.1.-, 2.4.1.285)
- UDP-N-acetylglucosamine + Inositol 3-phosphate <=> UDP + H+ + 1-O-(2-Acetamido-2-deoxy-alpha-D-glucopyranosyl)-1D-myo-inositol 3-phosphate (rxn16478, EC 2.4.1.250)
- UDP-N-acetylglucosamine + [Protein]-L-serine <=> UDP + H+ + [Protein]-3-O-(N-acetyl-D-glucosaminyl)-L-serine (rxn16520, EC 2.4.1.255)
- UDP-N-acetylglucosamine + [Protein]-L-threonine <=> UDP + H+ + [Protein]-3-O-(N-acetyl-D-glucosaminyl)-L-threonine (rxn16521, EC 2.4.1.255)
- UDP-N-acetylglucosamine => H2O + UDP-2-acetamido-2,6-dideoxy-beta-L-arabino-hexos-4-ulose (rxn16543, EC 4.2.1.115)
- ATP + UDP-N-acetylglucosamine <=> ADP + H+ + UDP-N-acetyl-D-glucosamine 3'-phosphate (rxn16793, EC 2.7.1.176)
- UDP-N-acetylglucosamine + 3-(alpha-D-Mannosyl)-beta-D-mannosyl-R <=> UDP + H+ + 3-(2-[N-Acetyl-beta-D-glucosaminyl]-alpha-D-mannosyl)-beta-D- mannosyl-R (rxn17492, EC 2.4.1.101)
- UDP-N-acetylglucosamine + BETA-D-GALACTOSYL-ETCETERA-GALACTOSAMINY <=> UDP + H+ + GALACTOSYL-BETA-GALACTOSAMINYL-R (rxn17493, EC 2.4.1.102)
- UDP-N-acetylglucosamine + 1,3-alpha-D-Mannosyl-1,2-alpha-D-mannosyl-1,2-alpha-D-mannosyl-D- mannose <=> UDP + H+ + 1,3-alpha-D-mannosyl-1,2-(N-acetyl-alpha-D-glucosaminyl-alpha-D-mannosyl)-1,2-alpha-D-mannosyl-D-mannose (rxn17517, EC 2.4.1.138)
- UDP-N-acetylglucosamine + CPD-190 <=> UDP + H+ + NN-DIACETYLCHITOBIOSYLDIPHOSPHODOLICHO (rxn17519, EC 2.4.1.141)
- UDP-N-acetylglucosamine + 6-a-D-mannosyl-b-D-mannosyl-R <=> UDP + H+ + NAc-Glc-Man-Man-R (rxn17523, EC 2.4.1.143)
- UDP-N-acetylglucosamine + b-D-mannosyl-R <=> UDP + H+ + NAc-glucosaminyl-b-D-mannosyl-R (rxn17524, EC 2.4.1.144)
- UDP-N-acetylglucosamine + NAc-Glc-Man-Man-R <=> UDP + H+ + Bis-NAC-GLC-Man-Man-R (rxn17525, EC 2.4.1.145)
- UDP-N-acetylglucosamine + GALACTOSYL-BETA-GALACTOSAMINYL-R <=> UDP + H+ + N-ACETYL-ETCETERA-GALACTOSAMINYL-R (rxn17526, EC 2.4.1.146)
- UDP-N-acetylglucosamine + D-Gal-NAc--Glycoproteins <=> UDP + H+ + GLUCOSAMINYL-13-N-ETCETERA-GALACTOSAMINY (rxn17527, EC 2.4.1.147)
- UDP-N-acetylglucosamine + GLUCOSAMINYL-13-N-ETCETERA-GALACTOSAMINY <=> UDP + H+ + GLUCOSAMINYL-16-ETCETERA-GALACTOSAMINYL- (rxn17528, EC 2.4.1.148)
- UDP-N-acetylglucosamine + B-D-Gal-14-B-D-NAcGln-Glglycopeptides <=> UDP + H+ + N-ACETYL-BETA-D-GLUCOSAMINYL-13-ETCETERA (rxn17529, EC 2.4.1.149)
- UDP-N-acetylglucosamine + B-D-Gal-14-B-D-NAcGln-Glglycopeptides <=> UDP + H+ + N-ACETYL-BETA-D-GLUCOSAMINYL-16-ETCETERA (rxn17530, EC 2.4.1.150)
- UDP-N-acetylglucosamine + H+ + DOLICHOLP <=> UDP + Dolichyl N-acetyl-alpha-D-glucosaminyl phosphate (rxn17532, EC 2.4.1.153)
- UDP-N-acetylglucosamine + 6-2-N-ACETYL-ETCETERA-MANNOSYL-R <=> UDP + 6-26-BISN-ACETYL-ETCETERA-MANNOSYL-R (rxn17533, EC 2.4.1.155)
- UDP-N-acetylglucosamine + Lactotetraosylceramides <=> UDP + H+ + N-ACETYL-D-GLUCOSAMINYL-13-BETA-D-GALAC (rxn17537, EC 2.4.1.163)
- UDP-N-acetylglucosamine + Lactotetraosylceramides <=> UDP + H+ + N-ACETYL-D-GLUCOSAMINYL-ETCETERA-GLUCOSY (rxn17538, EC 2.4.1.164)
- UDP-N-acetylglucosamine + O-mannopyranosyl-alpha-13-O-mannopyranos <=> UDP + H+ + CPD-13941 (rxn17555, EC 2.4.1.197)
- UDP-N-acetylglucosamine + L-1-phosphatidyl-inositols <=> UDP + H+ + CPD-452 (rxn17556, EC 2.4.1.198)
- UDP-N-acetylglucosamine + N-ACETYL-BETA-ETCETERA-MANNOSYL-R <=> UDP + N-ACETYL-BETA-D-GLUCOSAMINYL-ETCETERA-MA (rxn17558, EC 2.4.1.201)
- UDP-N-acetylglucosamine + Lactosyl-Ceramides <=> UDP + H+ + Ceramidetrihexoside (rxn17559, EC 2.4.1.206)
- UDP-N-acetylglucosamine + fucosylated-protein <=> UDP + GlcNac-fucosylated-proteins (rxn17571, EC 2.4.1.222)
- UDP-N-acetylglucosamine + GlcA-Gal-Gal-Xyl-Proteins <=> UDP + H+ + GlcNAc-GlcA-Gal-Gal-Xyl-Protein (rxn17572, EC 2.4.1.223)
- UDP-N-acetylglucosamine + Heparan-glucuronate-terminal <=> UDP + H+ + Heparan-NAc-glucosaminide (rxn17573, EC 2.4.1.224)
- UDP-N-acetylglucosamine + Protein-hydroxyprolines <=> UDP + H+ + CPD-6242 (rxn17580, EC 2.4.1.229)
- UDP-N-acetylglucosamine + Lipopolysaccharides <=> UDP + N-ACETYL-ETCETERA-LIPOPOLYSACCHARIDE (rxn17606, EC 2.4.1.56)
- UDP-N-acetylglucosamine + Protein-L-Asparagine <=> UDP + H+ + CPD-8541 (rxn17618, EC 2.4.1.94)
- UDP-N-acetylglucosamine + DOLICHOLP <=> UMP + CPD-190 (rxn17718, EC 2.7.8.15)
- UDP-N-acetylglucosamine + LYSOSOMAL-ENZYME-D-MANNOSE <=> H+ + UMP + LYSOSOMAL-ENZYME-N-ETCETERA-MANNOSE (rxn17720, EC 2.7.8.17)
- UDP-N-acetylglucosamine + di-trans,poly-cis-Undecaprenyl phosphate <=> UMP + Undecaprenyl diphospho N-acetyl-glucosamine (rxn19774, EC 2.7.8.33)
- UDP-N-acetylglucosamine + Undecaprenyl-diphospho-N-acetylmuramoyl-L-alanyl-D-glutamyl-meso-2-6-diaminopimeloyl-D-alanyl-D-alanine <=> UDP + H+ + GlcNAc-(1->4)-MurNAc-pentapeptide-diphosphoundecaprenol (rxn20238, EC 2.4.1.227)
- UDP-N-acetylglucosamine + N-acetylmuramoyl-pentapeptide-diphospho-decaprenol <=> UDP + H+ + GlcNAc-(1->4)-MurNAc-pentapeptide-diphospho-decaprenol (rxn21323, EC 2.4.1.227)
- UDP-N-acetylglucosamine + N-acetylmuramoyl-L-alanyl-gamma-D-glutamyl-L-lysyl- D-alanyl-diphosphoundecaprenol <=> UDP + H+ + N-acetylmuramoyl-L-alanyl-D-glutamyl-L-lysyl-D-alanine-diphosphoundecaprenyl-N-acetylglucosamine (rxn21657, EC 2.4.1.227)
- UDP-N-acetylglucosamine + Hyaluronan-glucuronate-terminal <=> UDP + Hyaluronan-NAc-glucosaminide (rxn22002, EC 2.4.1.212)
- UDP-N-acetylglucosamine + Protein-L-serines <=> UDP + H+ + Protein-N-acetyl-D-glucosamin-L-serine (rxn22215, EC 2.4.1.255)
- UDP-N-acetylglucosamine + Proteins-L-Threonines <=> UDP + H+ + Protein-N-acetyl-D-glucosamine-L-thr (rxn22216, EC 2.4.1.255)
- UDP-N-acetylglucosamine + Ribosylparomamine <=> UDP + H+ + 2'''-acetyl-6'''-hydroxyparomomycin (rxn23468, EC 2.4.1.-)
- UDP-N-acetylglucosamine => H2O + UDP-2-acetamido-4-dehydro-2,6-dideoxyglucose (rxn23510, EC 4.2.1.135)
- UDP-N-acetylglucosamine + Decaprenol phosphate <=> UMP + GlcNAc-PP-C50 (rxn24150, EC 2.4.1.-, 2.7.8.35)
- UDP-N-acetylglucosamine + Inositol 3-phosphate <=> UDP + H+ + 1-O-(2-acetamido-2-deoxy-alpha-D-glucopyranosyl)-D-myo-inositol-3-phosphate (rxn24165, EC 2.4.1.250)
- UDP-N-acetylglucosamine + MANNOSYL-ETCETERA-MANNOSYL-R <=> UDP + H+ + ACETYL-GLUCOSAMINYL-ETCETERA-MANNOSYL-R (rxn24490, EC 2.4.1.143)
- UDP-N-acetylglucosamine + DI-N-ACETYL-BETA-D-GLUCOSAMINYL <=> UDP + H+ + TRI-N-ACETYL-BETA-D-GLUCOSAMINYL (rxn24491, EC 2.4.1.144)
- UDP-N-acetylglucosamine + GLUCOSAMINYL-ETCETERA-MANNOSYL-R <=> UDP + GLUCOSAMINYL-14-ETCETERA-MANNOSYL-R (rxn24492, EC 2.4.1.145)
- UDP-N-acetylglucosamine + N-acetylmuramoyl-L-alanyl-gamma-D-glutamyl-L-lysyl- D-alanyl-D-alanine-diphosphoundecaprenol <=> UDP + H+ + GlcNAc-(1->4)-MurNAc(oyl-L-Ala-gamma-D-Glu-L-Lys-D-Ala-D-Ala)-diphosphoundecaprenol (rxn25276, EC 2.4.1.227)
- H2O + UDP-N-acetylglucosamine => UDP + H+ + N-acetyl-beta-D-mannosamine (rxn25962, EC 5.1.3.14)
- UDP-N-acetylglucosamine <=> UDP + CPD0-1192 (rxn26339)
- UDP-N-acetylglucosamine + L-Malate <=> UDP + H+ + GlcNAc-Mal (rxn27003)
- UDP-N-acetylglucosamine + beta-D-Glucuronosyl-(1->4)-N-acetyl-alpha-D-glucosaminylproteoglycan + Heparan-glucuronate-terminal <=> UDP + N-Acetyl-alpha-D-glucosaminyl-(1->4)-beta-D-glucuronosyl-(1->4)-N- acetyl-alpha-D-glucosaminylproteoglycan + Heparan-NAc-glucosaminide (rxn27516, EC 2.4.1.224)
- UDP-N-acetylglucosamine + NAcMur-Peptide-Undecaprenols <=> UDP + H+ + NAcMur-Peptide-NAcGlc-Undecaprenols (rxn28488, EC 2.4.1.227)
- 2 ATP + 2 UDP-glucose + UDP-N-acetylglucosamine + 2 UDP-galactose + kdo2-lipid a + 3 ADP-L-glycero-D-manno-heptose + undecaprenyl phosphate-4-amino-4-deoxy-L-arabinose + 0.04 Phosphatidylethanolamine (S. typhimurium) <=> 5 ADP + 5 UDP + 9 H+ + di-trans,poly-cis-Undecaprenyl phosphate + 0.04 1,2 diacylglycerol (S. typhimurium) + lipopolysaccharide core in salmonella (rxn30492)
- UDP-N-acetylglucosamine + Phosphatidylinositol <=> UDP + G00143 (rxn31282, EC 2.4.1.198)
- UDP-N-acetylglucosamine + G00012 <=> UDP + G00013 (rxn31291, EC 2.4.1.101)
- UDP-N-acetylglucosamine + Phosphatidylinositol <=> UDP + (GlcNAc)1(Ino-P)1 (rxn31479)
- UDP-N-acetylglucosamine + N-Acetyl-D-glucosaminyldiphosphodolichol <=> UDP + Glycan (rxn31485)
- UDP-N-acetylglucosamine + (GlcNAc)2(Man)5(Asn)1 <=> UDP + (GlcNAc)3(Man)5(Asn)1 (rxn31492)
- UDP-N-acetylglucosamine + (MurNAc)1(D-Ala-D-Ala-A2pm-gamma-D-Glu-Ala)1(PP-Und)1 <=> UDP + (GlcNAc)1(MurNAc)1(D-Ala-D-Ala-A2pm-gamma-D-Glu-Ala)1(PP-Und)1 (rxn31498)
- UDP-N-acetylglucosamine + N-Acetyl-D-glucosaminyldiphosphodolichol <=> UDP + G00002 (rxn31711, EC 2.4.1.141)
- UDP-N-acetylglucosamine + G00157 <=> UDP + G00162 (rxn34313)
- UDP-N-acetylglucosamine + G00163 <=> UDP + G00164 (rxn34314)
- UDP-N-acetylglucosamine + 2 H+ + Dolichyl phosphate <=> UMP + PP-Dol(-a1)GlcNAc (rxn35299)
- UDP-N-acetylglucosamine + PP-Dol(-a1)GlcNAc <=> UDP + H+ + PP-Dol(-a1)GlcNAc(4-b1)GlcNAc (rxn35300)
- UDP-N-acetylglucosamine + Phosphatidylinositol <=> UDP + H+ + N-Acetyl-D-glucosaminylphosphatidylinositol (rxn39349)
- UDP-N-acetylglucosamine + N-Acetyl-D-galactosaminyl-polypeptide <=> UDP + H+ + N-Acetyl-beta-D-glucosaminyl-1,3-N-acetyl-D-galactosaminyl-R (rxn39401)
- UDP-N-acetylglucosamine + (Gal)1(GalNAc)1(GlcNAc)1(Ser/Thr)1 <=> UDP + (Gal)1(GalNAc)1(GlcNAc)2 (rxn39514)
- UDP-N-acetylglucosamine + Galactosylgloboside <=> UDP + (Gal)3(GalNAc)1(Glc)1(GlcNAc)1(Cer)1 (rxn39515)
- UDP-N-acetylglucosamine + Tn antigen <=> UDP + (GalNAc)1(GlcNAc)1(Ser/Thr)1 (rxn39522)
- UDP-N-acetylglucosamine + Tn antigen <=> UDP + (GalNAc)1(GlcNAc)1(Ser/Thr)1 (rxn39523)
- UDP-N-acetylglucosamine + D-Galactosyl-3-(N-acetyl-beta-D-galactosaminyl)-L-serine <=> UDP + (Gal)1(GalNAc)1(GlcNAc)1(Ser/Thr)1 (rxn39525)
- UDP-N-acetylglucosamine + (GalNAc)1(GlcNAc)1(Ser/Thr)1 <=> UDP + (GalNAc)1(GlcNAc)2(Ser/Thr)1 (rxn39528)
- UDP-N-acetylglucosamine + (Gal)2(GlcA)1(Xyl)1(Ser)1 <=> UDP + (Gal)2(GlcA)1(GlcNAc)1(Xyl)1(Ser)1 (rxn39539)
- UDP-N-acetylglucosamine + (Gal)2(GlcA)2(GlcNAc)1(Xyl)1(Ser)1 <=> UDP + (Gal)2(GlcA)2(GlcNAc)2(Xyl)1(Ser)1 (rxn39545)
- UDP-N-acetylglucosamine + N-Acetyl-D-glucosaminyldiphosphodolichol <=> UDP + N,N'-Chitobiosyldiphosphodolichol (rxn39565)
- UDP-N-acetylglucosamine + LacCer <=> UDP + Lc3Cer (rxn39566)
- UDP-N-acetylglucosamine + nLc6Cer <=> UDP + nLc7Cer (rxn39568)
- UDP-N-acetylglucosamine + Lc4Cer <=> UDP + nLc5Cer (rxn39569)
- UDP-N-acetylglucosamine + (GlcNAc)3(Man)3(Asn)1 <=> UDP + (GlcNAc)4(Man)3(Asn)1 (rxn39575)
- UDP-N-acetylglucosamine + (GlcNAc)4(Man)3(Asn)1 <=> UDP + (GlcNAc)5(Man)3(Asn)1 (rxn39576)
- UDP-N-acetylglucosamine + (GlcNAc)4(Man)3(Asn)1 <=> UDP + (GlcNAc)5(Man)3(Asn)1 (rxn39577)
- UDP-N-acetylglucosamine + (GlcNAc)5(Man)3(Asn)1 <=> UDP + (GlcNAc)6(Man)3(Asn)1 (rxn39581)
- UDP-N-acetylglucosamine + (GlcNAc)6(Man)3(Asn)1 <=> UDP + (GlcNAc)7(Man)3(Asn)1 (rxn39582)
- UDP-N-acetylglucosamine + Lc4Cer <=> UDP + (Gal)2(Glc)1(GlcNAc)2(Cer)1 (rxn39586)
- UDP-N-acetylglucosamine + (Man)4 <=> UDP + (GlcNAc)1(Man)4 (rxn39587)
- UDP-N-acetylglucosamine + (MurNAc)1(D-Ala-D-Ala-Lys-D-Glu-Ala)1(PP-Und)1 <=> UDP + (GlcNAc)1(MurNAc)1(D-Ala-D-Ala-Lys-D-Glu-Ala)1(PP-Und)1 (rxn39633)
- UDP-N-acetylglucosamine + (MurNAc)1(D-Ala-D-Ala-Lys-gamma-D-Glu-Ala)1(PP-Und)1 <=> UDP + (GlcNAc)1(MurNAc)1(D-Ala-D-Ala-Lys-gamma-D-Glu-Ala)1(PP-Und)1 (rxn39634)
- UDP-N-acetylglucosamine + (Rib-ol)1(*)2(P)1 <=> UDP + (GlcNAc)1(Rib-ol)1(*)2(P)1 (rxn39639)
- UDP-N-acetylglucosamine + nLc6Cer <=> UDP + (Gal)3(Glc)1(GlcNAc)3(Cer)1 (rxn39642)
- 2 UDP-N-acetylglucosamine + (Gal)2(GalNAc)1(GlcNAc)1 <=> 2 UDP + (Gal)2(GalNAc)1(GlcNAc)3 (rxn39790)
- UDP-N-acetylglucosamine + (Man)1(Ser/Thr)1 <=> UDP + (GlcNAc)1(Man)1(Ser/Thr)1 (rxn39837)
- UDP-N-acetylglucosamine + (GlcNAc)1(Man)1(Ser/Thr)1 <=> UDP + (GlcNAc)2(Man)1(Ser/Thr)1 (rxn39839)
- UDP-N-acetylglucosamine + (GlcNAc)4(Man)3(Asn)1 <=> UDP + (GlcNAc)5(Man)3(Asn)1 (rxn39840)
- UDP-N-acetylglucosamine + (GlcNAc)4(Man)3(Asn)1 <=> UDP + (GlcNAc)5(Man)3(Asn)1 (rxn39841)
- UDP-N-acetylglucosamine + (GlcNAc)5(Man)3(Asn)1 <=> UDP + (GlcNAc)6(Man)3(Asn)1 (rxn39842)